# Amhr2
Organism: Mus musculus
Protein name: Anti-Muellerian hormone type-2 receptor

Ligands in cell-cell communication lists:
1. Amh (Anti-Muellerian hormone): listed by Baccin 2020, Cain 2020, CellTalkDB, ConnectomeDB2025, NicheNet v1, Skelly 2018, Yuzwa 2016; inferred from the human pair; secreted ligand; curators' verdict: not expressed; PMID 22872577, 27396341, 34155118
2. A0A8Q0P8A2: listed by OmniPath ligrecextra; stimulation; PMID 8889695, 8119126, 7997230, 16446785, 34155118, 23331499, 18988627
3. Bmp6 (Bone morphogenetic protein 6): listed by LIANA mouse consensus
4. Inhbe (Inhibin beta E chain): listed by Yuzwa 2016